Major transcription factors and transcriptional network involved in drought stress response
Transcriptional Regulation of Drought Response in Arabidopsis and Woody Plants. Tao Yao, et al. Front Plant Sci. 2020;11:572137. PMC7820124, F1

Schematic representation of major transcription factors and transcriptional network involved in drought stress response. Drought stress is perceived by plant in an unclear mechanism, which induces the biosynthesis of ABA. ABA signaling, in turn, activates several TF families, including AREB, NF-Y, WRKY, and MYB. There are ABA-independent TFs involved in drought stress, such as DREB2A, HD-ZIP, MYC2, and several NACs. These TFs, individually or cooperatively, regulate plant growth and development, metabolism, and expression of stress-inducible genes, such as RD22 and ERD1. Arrows and bars indicate activation and inhibition of the expression of downstream genes, respectively. Components in the gray background denote the ABA-dependent pathway, and components in brown background denote the ABA-independent pathway.

Automatic matches of the figure's words to Homo sapiens gene names (unchecked): ABI2
